[(1->2)-beta-D-glucosyl](n) + UDP-alpha-D-glucose = [(1->2)-beta-D-glucosyl](n+1) + UDP + H(+)
Rhea reaction RHEA:53084

Left side:
- [(1->2)-beta-D-glucosyl](n): POLYMER:11881; formula H2O(C6H10O5)n, charge (0)(0)n; polymer of CHEBI:27517
- UDP-alpha-D-glucose [UDP-α-D-glucose(2−)]: CHEBI:58885; formula C15H22N2O17P2, charge -2; SMILES O=c1ccn([C@@H]2O[C@H](COP(=O)([O-])OP(=O)([O-])O[C@H]3O[C@H](CO)[C@@H](O)[C@H](O)[C@H]3O)[C@@H](O)[C@H]2O)c(=O)[nH]1
Right side:
- [(1->2)-beta-D-glucosyl](n+1): POLYMER:13458; formula H2O(C6H10O5)n+1, charge (0)(0)n+1; polymer of CHEBI:27517
- UDP [UDP(3−)]: CHEBI:58223; formula C9H11N2O12P2, charge -3; SMILES O=c1ccn([C@@H]2O[C@H](COP(=O)([O-])OP(=O)([O-])[O-])[C@@H](O)[C@H]2O)c(=O)[nH]1
- H(+) [hydron]: CHEBI:15378; formula H, charge 1; SMILES [H+]
Status: approved, chemically balanced.

Enzymes curated in Swiss-Prot (1 proteins, 1 organisms):
- Rhizobium meliloti (strain 1021) (Ensifer meliloti) (Sinorhizobium meliloti): ndvB, Cyclic beta-(1,2)-glucan synthase NdvB (P20471; curator inference; PMID:8830704)

Literature: PMID:8830704
